A KEGG ortholog group

## Pathways
  Two-component system (map02020)
  Quorum sensing (map02024)

## Functional classification
  KEGG Orthology (KO) > Brite Hierarchies > Protein families: signaling and cellular processes > Secretion system
  Secretion system > Type II secretion system > Competence-related DNA transformation transporter (DNA-T) related proteins

The ortholog described above: competence protein ComX
KEGG ortholog K02253
Symbol: comX

## Genes in model organisms
  Bacillus subtilis subsp. subtilis 168: comX
